Paired box protein Pax-4 (gene PAX4, UniProt O43316, HMDBP13575)

Organism: Homo sapiens
Specific function: Plays an important role in the differentiation and development of pancreatic islet beta cells. Transcriptional repressor that binds to a common element in the glucagon, insulin and somatostatin promoters. Competes with PAX6 for this same promoter binding site. Isoform 2 appears to be a dominant negative form antagonizing PAX4 transcriptional activity.
Domains: Homeobox (PF00046), PAX (PF00292)

Associated metabolites:
Glucagon

Gene Ontology:
Biological process: cell differentiation; organ morphogenesis; regulation of transcription from RNA polymerase II promoter; endocrine pancreas development; anatomical structure development
Cellular component: nucleoplasm; chromatin
Molecular function: DNA binding; RNA polymerase II core promoter proximal region sequence-specific DNA binding; DNA-binding transcription factor activity, RNA polymerase II-specific; sequence-specific double-stranded DNA binding

References:
PMID 15489334, PMID 12853948, PMID 9439631, PMID 9753306, PMID 11263967, PMID 11723072, PMID 15509590, PMID 15834548, PMID 17426099